MNXR183045: reaction in the MetaNetX namespace

Reaction: UDP + (GlcNAc)5(Man)3(Asn)1 = UDP-N-acetyl-alpha-D-glucosamine + (GlcNAc)4(Man)3(Asn)1
Not balanced or not checked.

The same reaction in each source database:
- ModelSEED rxn39576: UDP-N-acetylglucosamine + (GlcNAc)4(Man)3(Asn)1 = UDP + (GlcNAc)5(Man)3(Asn)1
- ModelSEED rxn39577: UDP-N-acetylglucosamine + (GlcNAc)4(Man)3(Asn)1 = UDP + (GlcNAc)5(Man)3(Asn)1
- ModelSEED rxn39840: UDP-N-acetylglucosamine + (GlcNAc)4(Man)3(Asn)1 = UDP + (GlcNAc)5(Man)3(Asn)1
- ModelSEED rxn39841: UDP-N-acetylglucosamine + (GlcNAc)4(Man)3(Asn)1 = UDP + (GlcNAc)5(Man)3(Asn)1
